ERG7 (SGD:S000001114)
Organism: Saccharomyces cerevisiae S288C
Type: Gene Ontology causal activity model

Annotated activities:
- ERG7 has lanosterol synthase activity [mutant phenotype: PMID 18842050]
- ERG7 acts in ergosterol biosynthetic process [mutant phenotype: PMID 200835]
Other statements:
- ERG7 (located in lipid droplet) [direct assay: PMID 10515935]